microRNA: ath-miR173-5p
Species: Arabidopsis thaliana
Database: miRTarBase

Repressed targets (1):
- AT5G10950, Tudor/PWWP/MBT superfamily protein: Degradome (Functional MTI (Weak)), PMID 18472421
